# EIF5A
Type: protein
Organism: Homo sapiens
Identifier: P63241
Protein name: Eukaryotic translation initiation factor 5A-1

Curated causal relations that act on it:
DHPS (Deoxyhypusine synthase) up-regulates the activity of EIF5A by post translational modification.
  Evidence (PMID 32142284; in vitro): Deoxyhypusine synthase (DHPS) utilizes spermidine and NAD as cofactors to incorporate a hypusine modification into the eukaryotic translation initiation factor 5A (eIF5A). Hypusine is essential for eIF5A activation, which, in turn, plays a key role in regulating protein translation of selected mRNA that are associated with the synthesis of oncoproteins, thereby enhancing tumor cell proliferation.